RCL1
Organism: Homo sapiens
Identifier: Q9Y2P8
Protein name: RNA 3'-terminal phosphate cyclase-like protein

Regulation collected from pathway and interaction resources:
AR (Androgen receptor) regulates transcription of RCL1 [HTRIdb; PMID 20610535]
FOXP3 (Forkhead box protein P3) regulates transcription of RCL1 [HTRIdb; PMID 20554955]
Binding partners, no direction known: BMS1 [BioGRID, HINT, IntAct; PMID 37451810, 33961781, 34516797, 35271311]

Intercellular roles and location: intracellular